Arabinogalactan biosynthesis - Mycobacterium
KEGG reference pathway map00572
Class: Metabolism > Glycan biosynthesis and metabolism

Just like lipoarabinomannan (map00571), arabinogalactan (AG) is a major heteropolysaccharide found on the mycobacterium cell wall. AG consists of a linear galactan chain of galactofuranosyl (Galf) residues covalently connected to peptidoglycan (PG), with branches of three similar arabinan chains comprising arabinofuranosyl (Araf) residues. The non-reducing ends of arabinans are often covalently attached to the long fatty acids of mycolic acids. Thus, the covalently linked network of PG and mycolylated AG, termed the mycolyl-arabinogalactan-peptidoglycan (mAGP) complex, forms an exceptionally robust cell wall and provides a permeability barrier to antibiotics.

## Galactofuranan biosynthesis, decaprenyl phosphate + UDP-GlcNAc (+ dTDP-Rha/UDP-Galf) => GL-5 (module M00888)
Step 1: Decaprenol phosphate + UDP-N-acetyl-D-glucosamine => GlcNAc-pyrophosphoryldecaprenol. Reaction R12075: UDP-N-acetyl-D-glucosamine + Decaprenol phosphate <=> UMP + GlcNAc-pyrophosphoryldecaprenol [EC 2.7.8.35]. Catalysed by UDP-GlcNAc:undecaprenyl-phosphate/decaprenyl-phosphate GlcNAc-1-phosphate transferase (wecA, tagO, K02851). Genes: E. coli rfe.
Step 2: GlcNAc-pyrophosphoryldecaprenol + dTDP-L-rhamnose => Rhamnosyl-N-acetyl-glucosaminyl-decaprenyl diphosphate. Reaction R12077: dTDP-L-rhamnose + GlcNAc-pyrophosphoryldecaprenol <=> dTDP + Rhamnosyl-N-acetyl-glucosaminyl-decaprenyl diphosphate [EC 2.4.1.289]. Catalysed by N-acetylglucosaminyl-diphospho-decaprenol L-rhamnosyltransferase (wbbL, K16870).
Step 3: Rhamnosyl-N-acetyl-glucosaminyl-decaprenyl diphosphate + UDP-alpha-D-galactofuranose => Glycolipid 3. Reaction R12078: UDP-alpha-D-galactofuranose + Rhamnosyl-N-acetyl-glucosaminyl-decaprenyl diphosphate <=> UDP + Glycolipid 3 [EC 2.4.1.287]. Catalysed by rhamnopyranosyl-N-acetylglucosaminyl-diphospho-decaprenol beta-1,3/1,4-galactofuranosyltransferase (glft1, K16649).
Step 4: Glycolipid 3 => Glycolipid 4. Reaction R12079: UDP-alpha-D-galactofuranose + Glycolipid 3 <=> UDP + Glycolipid 4 [EC 2.4.1.287]. Catalysed by rhamnopyranosyl-N-acetylglucosaminyl-diphospho-decaprenol beta-1,3/1,4-galactofuranosyltransferase (glft1, K16649).
Step 5: Glycolipid 4 => Glycolipid 5. Reaction R12080: UDP-alpha-D-galactofuranose + Glycolipid 4 <=> UDP + Glycolipid 5 [EC 2.4.1.288]. Catalysed by galactofuranosylgalactofuranosylrhamnosyl-N-acetylglucosaminyl-diphospho-decaprenol beta-1,5/1,6-galactofuranosyltransferase (glft2, K16650).

## Further reactions
  AGP + Trehalose monomycolate => mAGP. Reaction R13278: Trehalose monomycolate + AGP <=> alpha,alpha-Trehalose + mAGP [EC 2.3.1.-]. Catalysed by diacylglycerol O-acyltransferase / trehalose O-mycolyltransferase / mycolyltransferase Ag85 (fbp, K18851).

## Other orthologs on the map
  arabinosyltransferase A (embA, K11385) [EC 2.4.2.-]
  arabinosyltransferase B (embB, K11386) [EC 2.4.2.-]
  galactan 5-O-arabinofuranosyltransferase (aftA, K13686) [EC 2.4.2.46]
  arabinofuranosyltransferase (aftB, K13687) [EC 2.4.2.-]
  arabinofuranan 3-O-arabinosyltransferase (aftC, K16647) [EC 2.4.2.47]
  arabinofuranan 3-O-arabinosyltransferase (aftD, K16648) [EC 2.4.2.-]
  D-galactosaminyltransferase (K22902)
  cell wall biosynthesis protein (lcp1, lcpA, K27775)

## Other compounds on the map
  Arabinogalactan (C00569)
  Crosslinked peptidoglycan (C05896)
  Mycobacterial trehalose monomycolate (C21904)
  C50-P-P-GlcNAc-Rha-linked galactan polymer (G13123)
  (Araf)1 (Galf)12 (GlcNAc)1 (LRha)1 (PP-C50)1 (G13124)

## Modules
  Galactofuranan biosynthesis, decaprenyl phosphate + UDP-GlcNAc (+ dTDP-Rha/UDP-Galf) => GL-5 (M00888)

## Related pathways
  Mycolic acid biosynthesis (map00074)
  Amino sugar and nucleotide sugar metabolism (map00520)
  Polyketide sugar unit biosynthesis (map00523)
  Peptidoglycan biosynthesis (map00550)

## References
  Jankute M et al. Genetics of Mycobacterial Arabinogalactan and Lipoarabinomannan Assembly. Microbiol Spectr 2:MGM2-0013-2013 (2014) doi:10.1128/microbiolspec.MGM2-0013-2013
  Jankute M et al. Assembly of the Mycobacterial Cell Wall. Annu Rev Microbiol 69:405-23 (2015) doi:10.1146/annurev-micro-091014-104121
  Angala SK et al. The cell envelope glycoconjugates of Mycobacterium tuberculosis. Crit Rev Biochem Mol Biol 49:361-99 (2014) doi:10.3109/10409238.2014.925420
  Birch HL et al. Biosynthesis of mycobacterial arabinogalactan: identification of a novel alpha(1-->3) arabinofuranosyltransferase. Mol Microbiol 69:1191-206 (2008) doi:10.1111/j.1365-2958.2008.06354.x
  Belanova M et al. Galactosyl transferases in mycobacterial cell wall synthesis. J Bacteriol 190:1141-5 (2008) doi:10.1128/JB.01326-07
  Alderwick LJ et al. Identification of a novel arabinofuranosyltransferase (AftA) involved in cell wall arabinan biosynthesis in Mycobacterium tuberculosis. J Biol Chem 281:15653-61 (2006) doi:10.1074/jbc.M600045200
  McNeil M et al. Location of the mycolyl ester substituents in the cell walls of mycobacteria. J Biol Chem 266:13217-23 (1991) PMID:1906464
  Grzegorzewicz AE et al. Assembling of the Mycobacterium tuberculosis Cell Wall Core. J Biol Chem 291:18867-79 (2016) doi:10.1074/jbc.M116.739227
  Bhamidi S et al. Detailed structural and quantitative analysis reveals the spatial organization of the cell walls of in vivo grown Mycobacterium leprae and in vitro grown Mycobacterium tuberculosis. J Biol Chem 286:23168-77 (2011) doi:10.1074/jbc.M110.210534
  PubMed ids linked to this entry: 16595677, 18055597, 18627460, 1906464, 21555513, 24915502, 26104198, 26488279, 27417139
